mono-benzyl phthalate
Danio rerio, Comparative Toxicogenomics Database, MeSH C103325

Interactions in context:
- [monoethyl phthalate co-treated with monobutyl phthalate co-treated with mono-benzyl phthalate co-treated with mono-(2-ethylhexyl)phthalate co-treated with monoisononylphthalate co-treated with Triclosan co-treated with perfluorohexanesulfonic acid co-treated with perfluorooctanoic acid co-treated with perfluorooctane sulfonic acid] results in increased expression of FABP4A mRNA (PMID 31470313)

Effects on cell and tissue processes:
- [monoethyl phthalate co-treated with monobutyl phthalate co-treated with mono-benzyl phthalate co-treated with mono-(2-ethylhexyl)phthalate co-treated with monoisononylphthalate co-treated with Triclosan co-treated with perfluorohexanesulfonic acid co-treated with perfluorooctanoic acid co-treated with perfluorooctane sulfonic acid] results in increased fat cell proliferation, in Embryo, Nonmammalian, Intra-Abdominal Fat (PMID 31470313)
- [monoethyl phthalate co-treated with monobutyl phthalate co-treated with mono-benzyl phthalate co-treated with mono-(2-ethylhexyl)phthalate co-treated with monoisononylphthalate co-treated with Triclosan co-treated with perfluorohexanesulfonic acid co-treated with perfluorooctanoic acid co-treated with perfluorooctane sulfonic acid] results in decreased metabolic process, in Embryo, Nonmammalian (PMID 31470313)
